Organism: Moorella thermoacetica (strain ATCC 39073 / JCM 9320)

Member: D-alanine--D-alanine ligase, gene ddl (Moth_1140), UniProt Q2RJD5, EC 6.3.2.4
  2 D-alanine + ATP = D-alanyl-D-alanine + ADP + phosphate + H(+) [RHEA:11224]
  Cofactors: Mg(2+), Mn(2+)
  Location: Cytoplasm
  Evidence for the pathway: by sequence model
Member: Phospho-N-acetylmuramoyl-pentapeptide-transferase, gene mraY (Moth_0840), UniProt Q2RK82, EC 2.7.8.13
  UDP-N-acetyl-alpha-D-muramoyl-L-alanyl-gamma-D-glutamyl-meso-2,6-diaminopimeloyl-D-alanyl-D-alanine + di-trans,octa-cis-undecaprenyl phosphate = di-trans,octa-cis-undecaprenyl diphospho-N-acetyl-alpha-D-muramoyl-L-alanyl-D-glutamyl-meso-2,6-diaminopimeloyl-D-alanyl-D-alanine + UMP [RHEA:28386]
  Cofactors: Mg(2+)
  Location: Cell membrane; Multi-pass membrane protein
  Function: Catalyzes the initial step of the lipid cycle reactions in the biosynthesis of the cell wall peptidoglycan: transfers peptidoglycan precursor phospho-MurNAc-pentapeptide from UDP-MurNAc-pentapeptide onto the lipid carrier undecaprenyl phosphate, yielding undecaprenyl-pyrophosphoryl-MurNAc-pentapeptide, known as lipid I.
  Evidence for the pathway: by sequence model
Member: UDP-N-acetylenolpyruvoylglucosamine reductase, gene murB (Moth_0845), UniProt Q2RK77, EC 1.3.1.98
  UDP-N-acetyl-alpha-D-muramate + NADP(+) = UDP-N-acetyl-3-O-(1-carboxyvinyl)-alpha-D-glucosamine + NADPH + H(+) [RHEA:12248]
  Cofactors: FAD
  Location: Cytoplasm
  Function: Cell wall formation.
  Evidence for the pathway: by sequence model
Member: UDP-N-acetylmuramate--L-alanine ligase, gene murC (Moth_0844), UniProt Q2RK78, EC 6.3.2.8
  UDP-N-acetyl-alpha-D-muramate + L-alanine + ATP = UDP-N-acetyl-alpha-D-muramoyl-L-alanine + ADP + phosphate + H(+) [RHEA:23372]
  Location: Cytoplasm
  Evidence for the pathway: by sequence model
Member: UDP-N-acetylmuramoylalanine--D-glutamate ligase, gene murD (Moth_0841), UniProt Q2RK81, EC 6.3.2.9
  UDP-N-acetyl-alpha-D-muramoyl-L-alanine + D-glutamate + ATP = UDP-N-acetyl-alpha-D-muramoyl-L-alanyl-D-glutamate + ADP + phosphate + H(+) [RHEA:16429]
  Location: Cytoplasm
  Function: Cell wall formation. Catalyzes the addition of glutamate to the nucleotide precursor UDP-N-acetylmuramoyl-L-alanine (UMA).
  Evidence for the pathway: by sequence model
Member: UDP-N-acetylglucosamine--N-acetylmuramyl-(pentapeptide) pyrophosphoryl-undecaprenol N-acetylglucosamine transferase, gene murG (Moth_0843), UniProt Q2RK79, EC 2.4.1.227
  di-trans,octa-cis-undecaprenyl diphospho-N-acetyl-alpha-D-muramoyl-L-alanyl-D-glutamyl-meso-2,6-diaminopimeloyl-D-alanyl-D-alanine + UDP-N-acetyl-alpha-D-glucosamine = di-trans,octa-cis-undecaprenyl diphospho-[N-acetyl-alpha-D-glucosaminyl-(1->4)]-N-acetyl-alpha-D-muramoyl-L-alanyl-D-glutamyl-meso-2,6-diaminopimeloyl-D-alanyl-D-alanine + UDP + H(+) [RHEA:31227]
  Location: Cell membrane; Peripheral membrane protein; Cytoplasmic side
  Function: Cell wall formation. Catalyzes the transfer of a GlcNAc subunit on undecaprenyl-pyrophosphoryl-MurNAc-pentapeptide (lipid intermediate I) to form undecaprenyl-pyrophosphoryl-MurNAc-(pentapeptide)GlcNAc (lipid intermediate II).
  Evidence for the pathway: by sequence model

Pathway: peptidoglycan biosynthesis (cell wall biogenesis) in Moorella thermoacetica (strain ATCC 39073 / JCM 9320).
